Protein complexes predicted from mass spectrometry experiments, hu.MAP 3.0, confidence level 2 of 6 (1 is the highest)
Organism: Homo sapiens

Complex 06389.1: GPC5, PRAMEF5, FXYD6
Complex 06390.1: FNTA, PGGT1B, DGKZ, PTP4A1, NAP1L4
Complex 06391.1: SRSF10, SNRNP70, TRA2B, NCBP1, SRSF9, TRA2A, SRSF7, RBBP6, ZC3H18, SNIP1, SRRT, PNN, BCLAF1, MKRN1, SRRM2, THRAP3
Complex 06392.1: PPP2R3A, ZNF580
Complex 06393.1: HOXD10, HOXA9, KLHL29, KLHL21
Complex 06394.1: PRR5-ARHGAP8, PLIN5, HTR3C
Complex 06395.1: MAP4, CALD1, TJP1, CTTN, EFHD2, CORO1B, API5, TJP2
Complex 06396.1: ARHGAP10, OPHN1, ANKS1B, ARHGAP26
Complex 06397.1: NDUFS8, NDUFAB1, NDUFA1, NDUFS4, NDUFB5, NDUFB3, NDUFA2, NDUFS5, NDUFS7, NDUFS2, NDUFS6, NDUFB1, NDUFS3, NDUFB6, NDUFA3, NDUFB4, NDUFB8, NDUFB2, NDUFA7, NDUFC2, NDUFA10, NDUFB10, MT-ND1, MT-ND2, MT-ND3, MT-ND4, MT-ND5, NDUFB7, NDUFV2, NDUFS1, NDUFV1, NDUFA8, NDUFV3, NDUFA6, NDUFA5, NDUFA9, TMEM126B, FAM185A, DNAJC30, ECSIT, NDUFAF3, COA1, ACAD9, NDUFB11, NDUFAF4, NDUFA13, NDUFA12, NDUFAF1, NDUFB9
Complex 06398.1: CPNE9, CPNE5
Complex 06399.1: CALU, RCN2, CHST8
Complex 06400.1: XRN1, USP15
Complex 06401.1: HADHA, HADHB, MTNAP1
Complex 06402.1: NDST1, NDST2, ABCE1
Complex 06403.1: POLE3, CHRAC1, BAZ1A
Complex 06404.1: RPS21, CPNE8
Complex 06405.1: CHRM3, DSTYK, PTRH2
Complex 06406.1: NDP, KIAA0232, CST9L
Complex 06407.1: KPNA5, RNMT, SPOP, KPNA6, KPNA1, SPOPL, SREK1IP1, KIFC1, NUP50
Complex 06408.1: CERKL, MICAL3
Complex 06409.1: CD6, VEZF1
Complex 06410.1: TMEM129, KCNA2, PAQR4, SLC12A5
Complex 06411.1: FSTL1, NDUFAF6
Complex 06412.1: MCIDAS, E2F1, TFDP2, E2F2, E2F5, LIN37
Complex 06413.1: F13A1, ABCA12, PDLIM2, MBNL1, MBNL3, GLTP
Complex 06414.1: PDPK1, LRRC59, DHRS7, TBL2
Complex 06415.1: PITRM1, TEKT3, REG4
Complex 06416.1: FNBP4, LURAP1
Complex 06417.1: MCM3, MCM5, GINS4, GINS3, TIPIN, CLSPN, TIMELESS, GINS2
Complex 06418.1: IL17RA, PPT2
Complex 06419.1: PKD2, CNGA4, TRPM4
Complex 06420.1: KCTD2, TMEM45A, KCND2
Complex 06421.1: GDF9, ZNF888, ZNF691, NARF
Complex 06422.1: KIF18B, KIF18A, KIFBP, KIF13B, KIF15
Complex 06423.1: LRP4, LRPAP1, LRP2, LRP1, LRP8
Complex 06424.1: RTL6, BATF3, MAFF, ZNF451
Complex 06425.1: NPW, POPDC1
Complex 06426.1: POLR3A, POLR1C, PFDN6, POLR3G, POLR1G, CRCP, URI1, POLR1A, POLR3D, POLR1D, POLR2E, POLR2A, POLR2H, POLR2K, POLR2F, POLR2L, POLR1F, POLR2M, DNAAF10, POLR3GL, POLR3C, RPAP1, POLR1E, POLR3F, RPAP3, GPN2, POLR1B, GPN1, PDRG1, POLR3E, POLR3B, PIH1D1, RRN3, POLR1H, UXT, GPN3, POLR3K, POLR3H
Complex 06427.1: CENPX, ZFX, CENPC, ITGB3BP, CENPP, CENPU, CENPQ, CENPL, CENPI, CENPT, CENPN, CENPK, CENPO, CENPH
Complex 06428.1: SNAP29, STX1A, TRIM62
